Text mining of the figure suggests these Homo sapiens genes: MAP3K1, TUFM, TMEM37, MAP2K4, BAK1

Caption: Elongation factor Tu (EF-Tu) response pathway in P. fortunei. Genes in boxes are differently expressed. Red boxes indicate up-regulated or induced genes in the infected seedlings. Green boxes indicate down-regulated ones.
Paper: Plant-Pathogen Interaction, Circadian Rhythm, and Hormone-Related Gene Expression Provide Indicators of Phytoplasma Infection in Paulownia fortunei. Guoqiang Fan, et al. Int J Mol Sci. 2014 Dec;15(12):23141-23162. PMC4284757, F8
Pathway figure: Elongation factor Tu (EF-Tu) response pathway in P
